# Tubulosine
KEGG compound C09248

## Properties
  Formula: C29H37N3O3
  Exact mass: 475.2835
  Mol weight: 475.6224

## Reactions
  Protoemetine <=> Tubulosine (R05894)

## Pathways
  Isoquinoline alkaloid biosynthesis (map00950)

## Classification
  Phytochemical compounds > Alkaloids > Alkaloids derived from tyrosine > Isoquinoline alkaloids

## Cross-references
  CAS: 2632-29-3
  PubChem: 11439
  ChEBI: 9775
  KNApSAcK: C00001778
  3DMET: B02798
  NIKKAJI: J14.798B
